3-phosphooligonucleotides (cpd22082) in ModelSEED biochemistry

formula C5H6O9P2R3, charge -3; SMILES *OP(=O)([O-])OC[C@H]1O[C@@H](*)[C@H](*)[C@@H]1OP(=O)([O-])[O-]

Synonyms: a 3' phosphooligonucleotide RNA

MetaCyc 3-phosphooligonucleotides

Formed in:
- H2O + Double-Stranded-DNAs <=> 3-phosphooligonucleotides + 5-hydroxyoligonucleotides (rxn17820, EC 3.1.22.1)
- H2O + DNA-Holder <=> 3-Prime-Ribonucleoside-Monophosphates + 3-phosphooligonucleotides (rxn17821, EC 3.1.22.2)
- H2O + RNA-Holder <=> 3-Prime-Ribonucleoside-Monophosphates + 3-phosphooligonucleotides (rxn17839, EC 3.1.27.1)
- H2O + RNA-Holder <=> 3-Phosphomonucleotides + 3-phosphooligonucleotides (rxn17842, EC 3.1.27.4)
- H2O + tRNA-precursors <=> 3-phosphooligonucleotides + 5-hydroxyoligonucleotides (rxn17845, EC 3.1.27.7)
- H2O + Polynucleotide-Holder <=> 3-Prime-Ribonucleoside-Monophosphates + 3-phosphooligonucleotides (rxn17858, EC 3.1.31.1)
- RNA-Holder <=> 23-cyclic-nucloetide-PO4 + 3-phosphooligonucleotides (rxn26311, EC 3.1.27.-)
- H2O + Polynucleotide-Holder <=> 3-phosphooligonucleotides + 3-Prime-Nucleoside-Monophosphates (rxn40824, EC 3.1.31.1)